MNXR120847: reaction in the MetaNetX namespace

Reaction: 4-hydroxy-2-methyl-3-oxo-4-[(2E,6E)-farnesyl]-3,4-dihydroquinoline 1-oxide (MNXM162275) = 2-hydroxy-1a-methyl-7a-[(2E,6E)-farnesyl]-1a,2-dihydrooxireno[2,3-b]quinolin-7(7aH)-one (MNXM162519)
Mass and charge balanced.
Compounds:
- 4-hydroxy-2-methyl-3-oxo-4-[(2E,6E)-farnesyl]-3,4-dihydroquinoline 1-oxide (MNXM162275; chebi:90785), C25H33NO3, charge 0, SMILES CC(C)=CCC/C(C)=C/CC/C(C)=C/CC1(O)C(=O)C(C)=[N+]([O-])C2=C1C=CC=C2
- 2-hydroxy-1a-methyl-7a-[(2E,6E)-farnesyl]-1a,2-dihydrooxireno[2,3-b]quinolin-7(7aH)-one (MNXM162519; chebi:90890), C25H33NO3, charge 0, SMILES CC(C)=CCC/C(C)=C/CC/C(C)=C/CC1(O)C(=O)C2=C(C=CC=C2)[N+]([O-])=C1C

The same reaction in each source database:
- MetaCyc RXN-17334: 4-hydroxy-2-methyl-4-[(2E,6E)-3,7,11-trimethyldodeca-2,6,10-trien-1-yl]quinolin-3(4H)-one 1-oxide => 4-hydroxy-2-methyl-3-oxo-4-farnesyl-3,4-dihydroquinoline-1-oxide
- Rhea 49020: 2-hydroxy-1a-methyl-7a-[(2E,6E)-farnesyl]-1a,2-dihydrooxireno[2,3-b]quinolin-7(7aH)-one = 4-hydroxy-2-methyl-3-oxo-4-[(2E,6E)-farnesyl]-3,4-dihydroquinoline 1-oxide
- ModelSEED rxn42127: 4-hydroxy-2-methyl-4-[(2E,6E)-3,7,11-trimethyldodeca-2,6,10-trien-1-yl]quinolin-3(4H)-one 1-oxide = 4-hydroxy-2-methyl-3-oxo-4-farnesyl-3,4-dihydroquinoline-1-oxide
